NCS2 (SGD:S000005063)
GO-CAM causal activity model. Organism: Saccharomyces cerevisiae S288C.

Annotated activities:
- NCS2 acts in pseudohyphal growth [PMID 14551258]
- NCS2 has no recorded molecular function [GO_REF:0000015]
- NCS2 acts in protein urmylation [PMID 14551258]
- NCS2 acts in invasive growth in response to glucose limitation [PMID 14551258]
- NCS2 acts in tRNA wobble position uridine thiolation [PMID 17018299]
Other statements:
- NCS2 (located in cytoplasm) [PMID 14562095]